Dennd4b: innate immunity interactions
Curated in InnateDB. Organism: Mus musculus.

- Dennd4b interacts with Irf8 (physical association; Dennd4b dna). chromatin immunoprecipitation array, macrophage, ascites, PMID 21731497